Type: protein
Organism: Homo sapiens

Targets:
1. [this protein] up-regulates the activity of DPYSL2 by phosphorylation at Thr514. PMID 32019603
2. [this protein] down-regulates MAPT by phosphorylation at Ser739, Ser515, Ser519, Ser516. PMID 16923168

Regulator: TTBK1
Identifier: Q5TCY1
Protein name: Tau-tubulin kinase 1